SCNN1G (Homo sapiens): relations recorded in PathBank
The pairs below are inferred automatically from reactions and complexes. Any citations are for those, not for the pair itself.

SCNN1G catalyses a step that follows the step catalysed by SLC28A1; SLC28A2; SLC28A3; SLC29A1; SLC4A4 [PMID 1309946, 1325650, 7720699, 8626462, 8987816, 9037075 and 47 more].
SCNN1G catalyses a step that precedes the step catalysed by SLC28A2; SLC28A3; SLC29A1; SLC4A4 [PMID 1309946, 1325650, 7720699, 8626462, 8987816, 9037075 and 51 more].